bisphenol A diglycidyl ether
Rattus, Comparative Toxicogenomics Database, MeSH C019273

Interactions in context:
- bisphenol A diglycidyl ether inhibits the reaction [Thiazolidinediones results in increased expression of UCP2 mRNA] (PMID 12588051)
